Pathway figure: Pathophysiological Integration of Metabolic Reprogramming in Breast Cancer
Paper: Pathophysiological Integration of Metabolic Reprogramming in Breast Cancer. Roberto Corchado-Cobos, et al. Cancers (Basel). 2022 Jan;14(2):322. PMC8773662, F2
Possible Homo sapiens genes, matched automatically to the figure's text: ATP8A2, APRT, MFAP1, PRKAA1, PRKAA2, PRKAB1, PRKAB2, PRKAG1, PRKAG2, PRKAG3, ERVK-8, ERVK-10, ERVK-9, ERVK-21, ERVK-18, ERVK-25, ERVK-24, ERVK-19, NFKB1, RELA, RELB, REL, NFKB2, NELFCD, DECR1

Caption: Resume of the metabolic changes taking place in tumor cells and interstitial cell subpopulations. Lactate is released into the interstitium, contributing to its acidification. The acidity and hypoxia of the interstitium and the relative deficit of glucose and amino acids induce functional changes in the various cell subpopulations of the interstitium, including myofibroblasts, endothelial cells, T lymphocytes, and macrophages, among others. All these changes mainly promote tumor growth. Upward pointing arrows indicate increased levels or activity of that molecule or pathway. The downward pointing arrows indicate the opposite. Created using BioRender.
